Pathway: myo-inositol degradation into acetyl-CoA
Organism: Bacillus cereus (strain AH187)

Class: Polyol metabolism

Sub-pathway: acetyl-CoA from myo-inositol
Step 7 of 7: Malonate-semialdehyde dehydrogenase, gene iolA (BCAH187_A2455), UniProt B7HR31, EC 1.2.1.27
  3-oxopropanoate + NAD(+) + CoA + H2O => hydrogencarbonate + acetyl-CoA + NADH + H(+) [RHEA:76615]
  2-methyl-3-oxopropanoate + NAD(+) + CoA + H2O => propanoyl-CoA + hydrogencarbonate + NADH + H(+) [RHEA:20804]
  Evidence for the pathway: by sequence model
